bisphenol F (part 7 of 14)
Homo sapiens, Comparative Toxicogenomics Database, MeSH C000611646

- [INS protein co-treated with Dexamethasone co-treated with 1-Methyl-3-isobutylxanthine co-treated with Indomethacin co-treated with bisphenol F] results in decreased expression of MRPL52 mRNA (PMID 28628672)
- [INS protein co-treated with Dexamethasone co-treated with 1-Methyl-3-isobutylxanthine co-treated with Indomethacin co-treated with bisphenol F] results in decreased expression of MRPS5 mRNA (PMID 28628672)
- [INS protein co-treated with Dexamethasone co-treated with 1-Methyl-3-isobutylxanthine co-treated with Indomethacin co-treated with bisphenol F] results in decreased expression of MXRA7 mRNA (PMID 28628672)
- [INS protein co-treated with Dexamethasone co-treated with 1-Methyl-3-isobutylxanthine co-treated with Indomethacin co-treated with bisphenol F] results in decreased expression of MYBL2 mRNA (PMID 28628672)
- [INS protein co-treated with Dexamethasone co-treated with 1-Methyl-3-isobutylxanthine co-treated with Indomethacin co-treated with bisphenol F] results in decreased expression of MYO1C mRNA (PMID 28628672)
- [INS protein co-treated with Dexamethasone co-treated with 1-Methyl-3-isobutylxanthine co-treated with Indomethacin co-treated with bisphenol F] results in decreased expression of MYO5A mRNA (PMID 28628672)
- [INS protein co-treated with Dexamethasone co-treated with 1-Methyl-3-isobutylxanthine co-treated with Indomethacin co-treated with bisphenol F] results in decreased expression of MYOF mRNA (PMID 28628672)
- [INS protein co-treated with Dexamethasone co-treated with 1-Methyl-3-isobutylxanthine co-treated with Indomethacin co-treated with bisphenol F] results in decreased expression of MYPN mRNA (PMID 28628672)
- [INS protein co-treated with Dexamethasone co-treated with 1-Methyl-3-isobutylxanthine co-treated with Indomethacin co-treated with bisphenol F] results in decreased expression of NAA40 mRNA (PMID 28628672)
- [INS protein co-treated with Dexamethasone co-treated with 1-Methyl-3-isobutylxanthine co-treated with Indomethacin co-treated with bisphenol F] results in decreased expression of NAT9 mRNA (PMID 28628672)
- [INS protein co-treated with Dexamethasone co-treated with 1-Methyl-3-isobutylxanthine co-treated with Indomethacin co-treated with bisphenol F] results in decreased expression of NAV1 mRNA (PMID 28628672)
- [INS protein co-treated with Dexamethasone co-treated with 1-Methyl-3-isobutylxanthine co-treated with Indomethacin co-treated with bisphenol F] results in decreased expression of NAV2 mRNA (PMID 28628672)
- [INS protein co-treated with Dexamethasone co-treated with 1-Methyl-3-isobutylxanthine co-treated with Indomethacin co-treated with bisphenol F] results in decreased expression of NBPF10 mRNA (PMID 28628672)
- [INS protein co-treated with Dexamethasone co-treated with 1-Methyl-3-isobutylxanthine co-treated with Indomethacin co-treated with bisphenol F] results in decreased expression of NBPF14 mRNA (PMID 28628672)
- [INS protein co-treated with Dexamethasone co-treated with 1-Methyl-3-isobutylxanthine co-treated with Indomethacin co-treated with bisphenol F] results in decreased expression of NBPF3 mRNA (PMID 28628672)
- [INS protein co-treated with Dexamethasone co-treated with 1-Methyl-3-isobutylxanthine co-treated with Indomethacin co-treated with bisphenol F] results in decreased expression of NCOA3 mRNA (PMID 28628672)
- [INS protein co-treated with Dexamethasone co-treated with 1-Methyl-3-isobutylxanthine co-treated with Indomethacin co-treated with bisphenol F] results in decreased expression of NCOR2 mRNA (PMID 28628672)
- [INS protein co-treated with Dexamethasone co-treated with 1-Methyl-3-isobutylxanthine co-treated with Indomethacin co-treated with bisphenol F] results in decreased expression of NFAT5 mRNA (PMID 28628672)
- [INS protein co-treated with Dexamethasone co-treated with 1-Methyl-3-isobutylxanthine co-treated with Indomethacin co-treated with bisphenol F] results in decreased expression of NGRN mRNA (PMID 28628672)
- [INS protein co-treated with Dexamethasone co-treated with 1-Methyl-3-isobutylxanthine co-treated with Indomethacin co-treated with bisphenol F] results in decreased expression of NINL mRNA (PMID 28628672)
- [INS protein co-treated with Dexamethasone co-treated with 1-Methyl-3-isobutylxanthine co-treated with Indomethacin co-treated with bisphenol F] results in decreased expression of NISCH mRNA (PMID 28628672)
- [INS protein co-treated with Dexamethasone co-treated with 1-Methyl-3-isobutylxanthine co-treated with Indomethacin co-treated with bisphenol F] results in decreased expression of NMRAL2P mRNA (PMID 28628672)
- [INS protein co-treated with Dexamethasone co-treated with 1-Methyl-3-isobutylxanthine co-treated with Indomethacin co-treated with bisphenol F] results in decreased expression of NOC3L mRNA (PMID 28628672)
- [INS protein co-treated with Dexamethasone co-treated with 1-Methyl-3-isobutylxanthine co-treated with Indomethacin co-treated with bisphenol F] results in decreased expression of NOL11 mRNA (PMID 28628672)
- [INS protein co-treated with Dexamethasone co-treated with 1-Methyl-3-isobutylxanthine co-treated with Indomethacin co-treated with bisphenol F] results in decreased expression of NOL6 mRNA (PMID 28628672)
- [INS protein co-treated with Dexamethasone co-treated with 1-Methyl-3-isobutylxanthine co-treated with Indomethacin co-treated with bisphenol F] results in decreased expression of NOL8 mRNA (PMID 28628672)
- [INS protein co-treated with Dexamethasone co-treated with 1-Methyl-3-isobutylxanthine co-treated with Indomethacin co-treated with bisphenol F] results in decreased expression of NOMO1 mRNA (PMID 28628672)
- [INS protein co-treated with Dexamethasone co-treated with 1-Methyl-3-isobutylxanthine co-treated with Indomethacin co-treated with bisphenol F] results in decreased expression of NOP2 mRNA (PMID 28628672)
- [INS protein co-treated with Dexamethasone co-treated with 1-Methyl-3-isobutylxanthine co-treated with Indomethacin co-treated with bisphenol F] results in decreased expression of NOP56P2 mRNA (PMID 28628672)
- [INS protein co-treated with Dexamethasone co-treated with 1-Methyl-3-isobutylxanthine co-treated with Indomethacin co-treated with bisphenol F] results in decreased expression of NOTCH2 mRNA (PMID 28628672)
- [INS protein co-treated with Dexamethasone co-treated with 1-Methyl-3-isobutylxanthine co-treated with Indomethacin co-treated with bisphenol F] results in decreased expression of NOTCH2NLA mRNA (PMID 28628672)
- [INS protein co-treated with Dexamethasone co-treated with 1-Methyl-3-isobutylxanthine co-treated with Indomethacin co-treated with bisphenol F] results in decreased expression of NPC1 mRNA (PMID 28628672)
- [INS protein co-treated with Dexamethasone co-treated with 1-Methyl-3-isobutylxanthine co-treated with Indomethacin co-treated with bisphenol F] results in decreased expression of NPIPA1 mRNA (PMID 28628672)
- [INS protein co-treated with Dexamethasone co-treated with 1-Methyl-3-isobutylxanthine co-treated with Indomethacin co-treated with bisphenol F] results in decreased expression of NPIPB15 mRNA (PMID 28628672)
- [INS protein co-treated with Dexamethasone co-treated with 1-Methyl-3-isobutylxanthine co-treated with Indomethacin co-treated with bisphenol F] results in decreased expression of NPIPB1P mRNA (PMID 28628672)
- [INS protein co-treated with Dexamethasone co-treated with 1-Methyl-3-isobutylxanthine co-treated with Indomethacin co-treated with bisphenol F] results in decreased expression of NPIPB3 mRNA (PMID 28628672)
- [INS protein co-treated with Dexamethasone co-treated with 1-Methyl-3-isobutylxanthine co-treated with Indomethacin co-treated with bisphenol F] results in decreased expression of NPIPB5 mRNA (PMID 28628672)
- [INS protein co-treated with Dexamethasone co-treated with 1-Methyl-3-isobutylxanthine co-treated with Indomethacin co-treated with bisphenol F] results in decreased expression of NPIPB7 mRNA (PMID 28628672)
- [INS protein co-treated with Dexamethasone co-treated with 1-Methyl-3-isobutylxanthine co-treated with Indomethacin co-treated with bisphenol F] results in decreased expression of NPM1P8 mRNA (PMID 28628672)
- [INS protein co-treated with Dexamethasone co-treated with 1-Methyl-3-isobutylxanthine co-treated with Indomethacin co-treated with bisphenol F] results in decreased expression of NRBP2 mRNA (PMID 28628672)
- [INS protein co-treated with Dexamethasone co-treated with 1-Methyl-3-isobutylxanthine co-treated with Indomethacin co-treated with bisphenol F] results in decreased expression of NSUN5 mRNA (PMID 28628672)
- [INS protein co-treated with Dexamethasone co-treated with 1-Methyl-3-isobutylxanthine co-treated with Indomethacin co-treated with bisphenol F] results in decreased expression of NSUN5P1 mRNA (PMID 28628672)
- [INS protein co-treated with Dexamethasone co-treated with 1-Methyl-3-isobutylxanthine co-treated with Indomethacin co-treated with bisphenol F] results in decreased expression of NUDT19 mRNA (PMID 28628672)
- [INS protein co-treated with Dexamethasone co-treated with 1-Methyl-3-isobutylxanthine co-treated with Indomethacin co-treated with bisphenol F] results in decreased expression of NXF1 mRNA (PMID 28628672)
- [INS protein co-treated with Dexamethasone co-treated with 1-Methyl-3-isobutylxanthine co-treated with Indomethacin co-treated with bisphenol F] results in decreased expression of OBSL1 mRNA (PMID 28628672)
- [INS protein co-treated with Dexamethasone co-treated with 1-Methyl-3-isobutylxanthine co-treated with Indomethacin co-treated with bisphenol F] results in decreased expression of ODF2 mRNA (PMID 28628672)
- [INS protein co-treated with Dexamethasone co-treated with 1-Methyl-3-isobutylxanthine co-treated with Indomethacin co-treated with bisphenol F] results in decreased expression of OGA mRNA (PMID 28628672)
- [INS protein co-treated with Dexamethasone co-treated with 1-Methyl-3-isobutylxanthine co-treated with Indomethacin co-treated with bisphenol F] results in decreased expression of OGG1 mRNA (PMID 28628672)
- [INS protein co-treated with Dexamethasone co-treated with 1-Methyl-3-isobutylxanthine co-treated with Indomethacin co-treated with bisphenol F] results in decreased expression of ORC6 mRNA (PMID 28628672)
- [INS protein co-treated with Dexamethasone co-treated with 1-Methyl-3-isobutylxanthine co-treated with Indomethacin co-treated with bisphenol F] results in decreased expression of PABPC1L mRNA (PMID 28628672)
- [INS protein co-treated with Dexamethasone co-treated with 1-Methyl-3-isobutylxanthine co-treated with Indomethacin co-treated with bisphenol F] results in decreased expression of PABPC1 mRNA (PMID 28628672)
- [INS protein co-treated with Dexamethasone co-treated with 1-Methyl-3-isobutylxanthine co-treated with Indomethacin co-treated with bisphenol F] results in decreased expression of PACSIN2 mRNA (PMID 28628672)
- [INS protein co-treated with Dexamethasone co-treated with 1-Methyl-3-isobutylxanthine co-treated with Indomethacin co-treated with bisphenol F] results in decreased expression of PALM2AKAP2 mRNA (PMID 28628672)
- [INS protein co-treated with Dexamethasone co-treated with 1-Methyl-3-isobutylxanthine co-treated with Indomethacin co-treated with bisphenol F] results in decreased expression of PAMR1 mRNA (PMID 28628672)
- [INS protein co-treated with Dexamethasone co-treated with 1-Methyl-3-isobutylxanthine co-treated with Indomethacin co-treated with bisphenol F] results in decreased expression of PCDHGA3 mRNA (PMID 28628672)
- [INS protein co-treated with Dexamethasone co-treated with 1-Methyl-3-isobutylxanthine co-treated with Indomethacin co-treated with bisphenol F] results in decreased expression of PDCD7 mRNA (PMID 28628672)
- [INS protein co-treated with Dexamethasone co-treated with 1-Methyl-3-isobutylxanthine co-treated with Indomethacin co-treated with bisphenol F] results in decreased expression of PDE4DIP mRNA (PMID 28628672)
- [INS protein co-treated with Dexamethasone co-treated with 1-Methyl-3-isobutylxanthine co-treated with Indomethacin co-treated with bisphenol F] results in decreased expression of PDXDC2P mRNA (PMID 28628672)
- [INS protein co-treated with Dexamethasone co-treated with 1-Methyl-3-isobutylxanthine co-treated with Indomethacin co-treated with bisphenol F] results in decreased expression of PDXK mRNA (PMID 28628672)
- [INS protein co-treated with Dexamethasone co-treated with 1-Methyl-3-isobutylxanthine co-treated with Indomethacin co-treated with bisphenol F] results in decreased expression of PES1 mRNA (PMID 28628672)
- [INS protein co-treated with Dexamethasone co-treated with 1-Methyl-3-isobutylxanthine co-treated with Indomethacin co-treated with bisphenol F] results in decreased expression of PFKP mRNA (PMID 28628672)
- [INS protein co-treated with Dexamethasone co-treated with 1-Methyl-3-isobutylxanthine co-treated with Indomethacin co-treated with bisphenol F] results in decreased expression of PGGHG mRNA (PMID 28628672)
- [INS protein co-treated with Dexamethasone co-treated with 1-Methyl-3-isobutylxanthine co-treated with Indomethacin co-treated with bisphenol F] results in decreased expression of PHB1P11 mRNA (PMID 28628672)
- [INS protein co-treated with Dexamethasone co-treated with 1-Methyl-3-isobutylxanthine co-treated with Indomethacin co-treated with bisphenol F] results in decreased expression of PHC2 mRNA (PMID 28628672)
- [INS protein co-treated with Dexamethasone co-treated with 1-Methyl-3-isobutylxanthine co-treated with Indomethacin co-treated with bisphenol F] results in decreased expression of PHLDB1 mRNA (PMID 28628672)
- [INS protein co-treated with Dexamethasone co-treated with 1-Methyl-3-isobutylxanthine co-treated with Indomethacin co-treated with bisphenol F] results in decreased expression of PHLDB3 mRNA (PMID 28628672)
- [INS protein co-treated with Dexamethasone co-treated with 1-Methyl-3-isobutylxanthine co-treated with Indomethacin co-treated with bisphenol F] results in decreased expression of PHLPP2 mRNA (PMID 28628672)
- [INS protein co-treated with Dexamethasone co-treated with 1-Methyl-3-isobutylxanthine co-treated with Indomethacin co-treated with bisphenol F] results in decreased expression of PI4KA mRNA (PMID 28628672)
- [INS protein co-treated with Dexamethasone co-treated with 1-Methyl-3-isobutylxanthine co-treated with Indomethacin co-treated with bisphenol F] results in decreased expression of PITPNM1 mRNA (PMID 28628672)
- [INS protein co-treated with Dexamethasone co-treated with 1-Methyl-3-isobutylxanthine co-treated with Indomethacin co-treated with bisphenol F] results in decreased expression of PITRM1 mRNA (PMID 28628672)
- [INS protein co-treated with Dexamethasone co-treated with 1-Methyl-3-isobutylxanthine co-treated with Indomethacin co-treated with bisphenol F] results in decreased expression of PKD1L2 mRNA (PMID 28628672)
- [INS protein co-treated with Dexamethasone co-treated with 1-Methyl-3-isobutylxanthine co-treated with Indomethacin co-treated with bisphenol F] results in decreased expression of PKD1 mRNA (PMID 28628672)
- [INS protein co-treated with Dexamethasone co-treated with 1-Methyl-3-isobutylxanthine co-treated with Indomethacin co-treated with bisphenol F] results in decreased expression of PLAGL1 mRNA (PMID 28628672)
- [INS protein co-treated with Dexamethasone co-treated with 1-Methyl-3-isobutylxanthine co-treated with Indomethacin co-treated with bisphenol F] results in decreased expression of PLCB1 mRNA (PMID 28628672)
- [INS protein co-treated with Dexamethasone co-treated with 1-Methyl-3-isobutylxanthine co-treated with Indomethacin co-treated with bisphenol F] results in decreased expression of PLCH2 mRNA (PMID 28628672)
- [INS protein co-treated with Dexamethasone co-treated with 1-Methyl-3-isobutylxanthine co-treated with Indomethacin co-treated with bisphenol F] results in decreased expression of PLEC mRNA (PMID 28628672)
- [INS protein co-treated with Dexamethasone co-treated with 1-Methyl-3-isobutylxanthine co-treated with Indomethacin co-treated with bisphenol F] results in decreased expression of PLXNA1 mRNA (PMID 28628672)
- [INS protein co-treated with Dexamethasone co-treated with 1-Methyl-3-isobutylxanthine co-treated with Indomethacin co-treated with bisphenol F] results in decreased expression of PLXNA4 mRNA (PMID 28628672)
- [INS protein co-treated with Dexamethasone co-treated with 1-Methyl-3-isobutylxanthine co-treated with Indomethacin co-treated with bisphenol F] results in decreased expression of PLXNB1 mRNA (PMID 28628672)
- [INS protein co-treated with Dexamethasone co-treated with 1-Methyl-3-isobutylxanthine co-treated with Indomethacin co-treated with bisphenol F] results in decreased expression of PMPCA mRNA (PMID 28628672)
- [INS protein co-treated with Dexamethasone co-treated with 1-Methyl-3-isobutylxanthine co-treated with Indomethacin co-treated with bisphenol F] results in decreased expression of PMS1 mRNA (PMID 28628672)
- [INS protein co-treated with Dexamethasone co-treated with 1-Methyl-3-isobutylxanthine co-treated with Indomethacin co-treated with bisphenol F] results in decreased expression of PMS2P9 mRNA (PMID 28628672)
- [INS protein co-treated with Dexamethasone co-treated with 1-Methyl-3-isobutylxanthine co-treated with Indomethacin co-treated with bisphenol F] results in decreased expression of PNPLA3 mRNA (PMID 28628672)
- [INS protein co-treated with Dexamethasone co-treated with 1-Methyl-3-isobutylxanthine co-treated with Indomethacin co-treated with bisphenol F] results in decreased expression of POFUT2 mRNA (PMID 28628672)
- [INS protein co-treated with Dexamethasone co-treated with 1-Methyl-3-isobutylxanthine co-treated with Indomethacin co-treated with bisphenol F] results in decreased expression of POM121 mRNA (PMID 28628672)
- [INS protein co-treated with Dexamethasone co-treated with 1-Methyl-3-isobutylxanthine co-treated with Indomethacin co-treated with bisphenol F] results in decreased expression of POTEF mRNA (PMID 28628672)
- [INS protein co-treated with Dexamethasone co-treated with 1-Methyl-3-isobutylxanthine co-treated with Indomethacin co-treated with bisphenol F] results in decreased expression of PPIA mRNA (PMID 28628672)
- [INS protein co-treated with Dexamethasone co-treated with 1-Methyl-3-isobutylxanthine co-treated with Indomethacin co-treated with bisphenol F] results in decreased expression of PPIP5K1 mRNA (PMID 28628672)
- [INS protein co-treated with Dexamethasone co-treated with 1-Methyl-3-isobutylxanthine co-treated with Indomethacin co-treated with bisphenol F] results in decreased expression of PPP1CA mRNA (PMID 28628672)
- [INS protein co-treated with Dexamethasone co-treated with 1-Methyl-3-isobutylxanthine co-treated with Indomethacin co-treated with bisphenol F] results in decreased expression of PPP3CA mRNA (PMID 28628672)
- [INS protein co-treated with Dexamethasone co-treated with 1-Methyl-3-isobutylxanthine co-treated with Indomethacin co-treated with bisphenol F] results in decreased expression of PRDM4 mRNA (PMID 28628672)
- [INS protein co-treated with Dexamethasone co-treated with 1-Methyl-3-isobutylxanthine co-treated with Indomethacin co-treated with bisphenol F] results in decreased expression of PRDX2 mRNA (PMID 28628672)
- [INS protein co-treated with Dexamethasone co-treated with 1-Methyl-3-isobutylxanthine co-treated with Indomethacin co-treated with bisphenol F] results in decreased expression of PRDX3 mRNA (PMID 28628672)
- [INS protein co-treated with Dexamethasone co-treated with 1-Methyl-3-isobutylxanthine co-treated with Indomethacin co-treated with bisphenol F] results in decreased expression of PRKAG1 mRNA (PMID 28628672)
- [INS protein co-treated with Dexamethasone co-treated with 1-Methyl-3-isobutylxanthine co-treated with Indomethacin co-treated with bisphenol F] results in decreased expression of PRKDC mRNA (PMID 28628672)
- [INS protein co-treated with Dexamethasone co-treated with 1-Methyl-3-isobutylxanthine co-treated with Indomethacin co-treated with bisphenol F] results in decreased expression of PRMT1 mRNA (PMID 28628672)
- [INS protein co-treated with Dexamethasone co-treated with 1-Methyl-3-isobutylxanthine co-treated with Indomethacin co-treated with bisphenol F] results in decreased expression of PRMT2 mRNA (PMID 28628672)
- [INS protein co-treated with Dexamethasone co-treated with 1-Methyl-3-isobutylxanthine co-treated with Indomethacin co-treated with bisphenol F] results in decreased expression of PRMT3 mRNA (PMID 28628672)
- [INS protein co-treated with Dexamethasone co-treated with 1-Methyl-3-isobutylxanthine co-treated with Indomethacin co-treated with bisphenol F] results in decreased expression of PRPF8 mRNA (PMID 28628672)
- [INS protein co-treated with Dexamethasone co-treated with 1-Methyl-3-isobutylxanthine co-treated with Indomethacin co-treated with bisphenol F] results in decreased expression of PRPSAP1 mRNA (PMID 28628672)
- [INS protein co-treated with Dexamethasone co-treated with 1-Methyl-3-isobutylxanthine co-treated with Indomethacin co-treated with bisphenol F] results in decreased expression of PRPSAP2 mRNA (PMID 28628672)
- [INS protein co-treated with Dexamethasone co-treated with 1-Methyl-3-isobutylxanthine co-treated with Indomethacin co-treated with bisphenol F] results in decreased expression of PRRC1 mRNA (PMID 28628672)
- [INS protein co-treated with Dexamethasone co-treated with 1-Methyl-3-isobutylxanthine co-treated with Indomethacin co-treated with bisphenol F] results in decreased expression of PRRC2B mRNA (PMID 28628672)
- [INS protein co-treated with Dexamethasone co-treated with 1-Methyl-3-isobutylxanthine co-treated with Indomethacin co-treated with bisphenol F] results in decreased expression of PRRC2C mRNA (PMID 28628672)
- [INS protein co-treated with Dexamethasone co-treated with 1-Methyl-3-isobutylxanthine co-treated with Indomethacin co-treated with bisphenol F] results in decreased expression of PRRG3 mRNA (PMID 28628672)
- [INS protein co-treated with Dexamethasone co-treated with 1-Methyl-3-isobutylxanthine co-treated with Indomethacin co-treated with bisphenol F] results in decreased expression of PRSS12 mRNA (PMID 28628672)
- [INS protein co-treated with Dexamethasone co-treated with 1-Methyl-3-isobutylxanthine co-treated with Indomethacin co-treated with bisphenol F] results in decreased expression of PTPN14 mRNA (PMID 28628672)
- [INS protein co-treated with Dexamethasone co-treated with 1-Methyl-3-isobutylxanthine co-treated with Indomethacin co-treated with bisphenol F] results in decreased expression of PTPRF mRNA (PMID 28628672)
- [INS protein co-treated with Dexamethasone co-treated with 1-Methyl-3-isobutylxanthine co-treated with Indomethacin co-treated with bisphenol F] results in decreased expression of PUS7 mRNA (PMID 28628672)
- [INS protein co-treated with Dexamethasone co-treated with 1-Methyl-3-isobutylxanthine co-treated with Indomethacin co-treated with bisphenol F] results in decreased expression of PWWP2A mRNA (PMID 28628672)
- [INS protein co-treated with Dexamethasone co-treated with 1-Methyl-3-isobutylxanthine co-treated with Indomethacin co-treated with bisphenol F] results in decreased expression of RAB29 mRNA (PMID 28628672)
- [INS protein co-treated with Dexamethasone co-treated with 1-Methyl-3-isobutylxanthine co-treated with Indomethacin co-treated with bisphenol F] results in decreased expression of RACK1 mRNA (PMID 28628672)
- [INS protein co-treated with Dexamethasone co-treated with 1-Methyl-3-isobutylxanthine co-treated with Indomethacin co-treated with bisphenol F] results in decreased expression of RAD51-AS1 mRNA (PMID 28628672)
- [INS protein co-treated with Dexamethasone co-treated with 1-Methyl-3-isobutylxanthine co-treated with Indomethacin co-treated with bisphenol F] results in decreased expression of RAI1 mRNA (PMID 28628672)
- [INS protein co-treated with Dexamethasone co-treated with 1-Methyl-3-isobutylxanthine co-treated with Indomethacin co-treated with bisphenol F] results in decreased expression of RAN mRNA (PMID 28628672)
- [INS protein co-treated with Dexamethasone co-treated with 1-Methyl-3-isobutylxanthine co-treated with Indomethacin co-treated with bisphenol F] results in decreased expression of RASA1 mRNA (PMID 28628672)
- [INS protein co-treated with Dexamethasone co-treated with 1-Methyl-3-isobutylxanthine co-treated with Indomethacin co-treated with bisphenol F] results in decreased expression of RERE mRNA (PMID 28628672)
- [INS protein co-treated with Dexamethasone co-treated with 1-Methyl-3-isobutylxanthine co-treated with Indomethacin co-treated with bisphenol F] results in decreased expression of RFT1 mRNA (PMID 28628672)
- [INS protein co-treated with Dexamethasone co-treated with 1-Methyl-3-isobutylxanthine co-treated with Indomethacin co-treated with bisphenol F] results in decreased expression of RHBDF1 mRNA (PMID 28628672)
- [INS protein co-treated with Dexamethasone co-treated with 1-Methyl-3-isobutylxanthine co-treated with Indomethacin co-treated with bisphenol F] results in decreased expression of RHOC mRNA (PMID 28628672)
- [INS protein co-treated with Dexamethasone co-treated with 1-Methyl-3-isobutylxanthine co-treated with Indomethacin co-treated with bisphenol F] results in decreased expression of RIC8A mRNA (PMID 28628672)
- [INS protein co-treated with Dexamethasone co-treated with 1-Methyl-3-isobutylxanthine co-treated with Indomethacin co-treated with bisphenol F] results in decreased expression of RILPL1 mRNA (PMID 28628672)
- [INS protein co-treated with Dexamethasone co-treated with 1-Methyl-3-isobutylxanthine co-treated with Indomethacin co-treated with bisphenol F] results in decreased expression of RNASEH1 mRNA (PMID 28628672)
- [INS protein co-treated with Dexamethasone co-treated with 1-Methyl-3-isobutylxanthine co-treated with Indomethacin co-treated with bisphenol F] results in decreased expression of RNF114 mRNA (PMID 28628672)
- [INS protein co-treated with Dexamethasone co-treated with 1-Methyl-3-isobutylxanthine co-treated with Indomethacin co-treated with bisphenol F] results in decreased expression of RNF115 mRNA (PMID 28628672)
- [INS protein co-treated with Dexamethasone co-treated with 1-Methyl-3-isobutylxanthine co-treated with Indomethacin co-treated with bisphenol F] results in decreased expression of RNF24 mRNA (PMID 28628672)
- [INS protein co-treated with Dexamethasone co-treated with 1-Methyl-3-isobutylxanthine co-treated with Indomethacin co-treated with bisphenol F] results in decreased expression of RNF31 mRNA (PMID 28628672)
- [INS protein co-treated with Dexamethasone co-treated with 1-Methyl-3-isobutylxanthine co-treated with Indomethacin co-treated with bisphenol F] results in decreased expression of RNH1 mRNA (PMID 28628672)
- [INS protein co-treated with Dexamethasone co-treated with 1-Methyl-3-isobutylxanthine co-treated with Indomethacin co-treated with bisphenol F] results in decreased expression of RPL10A mRNA (PMID 28628672)
- [INS protein co-treated with Dexamethasone co-treated with 1-Methyl-3-isobutylxanthine co-treated with Indomethacin co-treated with bisphenol F] results in decreased expression of RPL13A mRNA (PMID 28628672)
- [INS protein co-treated with Dexamethasone co-treated with 1-Methyl-3-isobutylxanthine co-treated with Indomethacin co-treated with bisphenol F] results in decreased expression of RPL13 mRNA (PMID 28628672)
- [INS protein co-treated with Dexamethasone co-treated with 1-Methyl-3-isobutylxanthine co-treated with Indomethacin co-treated with bisphenol F] results in decreased expression of RPL17 mRNA (PMID 28628672)
- [INS protein co-treated with Dexamethasone co-treated with 1-Methyl-3-isobutylxanthine co-treated with Indomethacin co-treated with bisphenol F] results in decreased expression of RPL17P33 mRNA (PMID 28628672)
- [INS protein co-treated with Dexamethasone co-treated with 1-Methyl-3-isobutylxanthine co-treated with Indomethacin co-treated with bisphenol F] results in decreased expression of RPL19 mRNA (PMID 28628672)
- [INS protein co-treated with Dexamethasone co-treated with 1-Methyl-3-isobutylxanthine co-treated with Indomethacin co-treated with bisphenol F] results in decreased expression of RPL23AP32 mRNA (PMID 28628672)
- [INS protein co-treated with Dexamethasone co-treated with 1-Methyl-3-isobutylxanthine co-treated with Indomethacin co-treated with bisphenol F] results in decreased expression of RPL26P11 mRNA (PMID 28628672)
- [INS protein co-treated with Dexamethasone co-treated with 1-Methyl-3-isobutylxanthine co-treated with Indomethacin co-treated with bisphenol F] results in decreased expression of RPL32 mRNA (PMID 28628672)
- [INS protein co-treated with Dexamethasone co-treated with 1-Methyl-3-isobutylxanthine co-treated with Indomethacin co-treated with bisphenol F] results in decreased expression of RPLP2 mRNA (PMID 28628672)
- [INS protein co-treated with Dexamethasone co-treated with 1-Methyl-3-isobutylxanthine co-treated with Indomethacin co-treated with bisphenol F] results in decreased expression of RPS10 mRNA (PMID 28628672)
- [INS protein co-treated with Dexamethasone co-treated with 1-Methyl-3-isobutylxanthine co-treated with Indomethacin co-treated with bisphenol F] results in decreased expression of RPS18 mRNA (PMID 28628672)
